MNXR159693: Mannosyl-oligosaccharide 1,3-1,6-alpha-mannosidase (m2masn)

Reaction: Asn(-b1)GlcNAc(4-b1)GlcNAc(4-b1)Man[(6-a1)Man](3-a1)Man + 2 D-mannose = (alpha-D-mannosyl)4-beta-D-mannosyl-diacetylchitobiosyl-L-asparagine (protein) + 2 H2O
Not balanced or not checked.
Compounds:
- Asn(-b1)GlcNAc(4-b1)GlcNAc(4-b1)Man[(6-a1)Man](3-a1)Man (MNXM1093325; biggM:m2masn)
- D-mannose (MNXM1364107; chebi:4208), C6H12O6, charge 0, SMILES OC[C@H]1OC(O)[C@@H](O)[C@@H](O)[C@@H]1O
- (alpha-D-mannosyl)4-beta-D-mannosyl-diacetylchitobiosyl-L-asparagine (protein) (MNXM6534; biggM:m4masn)
- H2O (WATER; mnx:WATER), H2O, charge 0, SMILES [H]O[H]

The same reaction in each source database:
- BiGG MM2_c (Mannosyl-oligosaccharide 1,3-1,6-alpha-mannosidase (m2masn)): 2 D-Mannose + Asn(-b1)GlcNAc(4-b1)GlcNAc(4-b1)Man[(6-a1)Man](3-a1)Man = 2 H2O H2O + (alpha-D-mannosyl)4-beta-D-mannosyl-diacetylchitobiosyl-L-asparagine (protein)
